Clavulanic acid biosynthesis is regulated by the TCS CagRS
The CagRS Two-Component System Regulates Clavulanic Acid Metabolism via Multiple Pathways in Streptomyces clavuligerus F613-1. Jiafang Fu, et al. Front Microbiol. 2019;10:244. PMC6382702, F8

Clavulanic acid biosynthesis is regulated by the TCS CagRS. (A) Schematic overview of the expression profiles of genes involved in CA, G3P and the arginine metabolism pathway. CEA, N2-(2-carboxyethyl)-arginine; DGPC, deoxyguanidino-proclavaminic acid; TCA, tricarboxylic acid cycle. The numbers are the ratios of the comparative expression levels in ΔcagRS compared with the control F613-1, and the data are from the transcriptome and the RT-qPCR assays. Red indicates downregulation, green indicates upregulation, and black indicates no notable change. (B) Model of the TCS CagRS regulatory network of CA biosynthesis.

Possible Homo sapiens genes, matched automatically to the figure's text: GCA, CAD, OAT
